MNXR99624: Folylpolyglutamate synthetase

Reaction: (6S)-5,6,7,8-tetrahydrofolate + 4 ATP + 4 L-glutamate = 4 H(+) + Pentaglutamyl folate (THF) + 4 ADP + 4 phosphate
Mass and charge balanced.
Compounds:
- (6S)-5,6,7,8-tetrahydrofolate (MNXM1103936; chebi:57453), C19H21N7O6, charge -2, SMILES NC1=NC2=C(N[C@@H](CNC3=CC=C(C(=O)N[C@@H](CCC(=O)[O-])C(=O)[O-])C=C3)CN2)C(=O)N1
- ATP (MNXM3; chebi:30616), C10H12N5O13P3, charge -4, SMILES NC1=NC=NC2=C1N=CN2[C@@H]1O[C@H](COP(=O)([O-])OP(=O)([O-])OP(=O)([O-])[O-])[C@@H](O)[C@H]1O
- L-glutamate (MNXM741173; chebi:29985), C5H8NO4, charge -1, SMILES [NH3+][C@@H](CCC(=O)[O-])C(=O)[O-]
- H(+) (MNXM1; mnx:PROTON), H, charge 1, SMILES [H+]
- Pentaglutamyl folate (THF) (MNXM3687; biggM:5thf), C39H45N11O18, charge -6, SMILES [NH-]C1=NC2=C(NC(CNC3=CC=C(C(=O)N(C(=O)CCC(N)C(=O)[O-])[C@@](C(=O)CCC(N)C(=O)[O-])(C(=O)OC(=O)CCC(N)C(=O)[O-])C(CC(=O)[O-])C(=O)CCC(N)C(=O)[O-])C=C3)CN2)C(O)=N1
- ADP (MNXM40333; chebi:456216), C10H12N5O10P2, charge -3, SMILES NC1=NC=NC2=C1N=CN2[C@@H]1O[C@H](COP(=O)([O-])OP(=O)([O-])[O-])[C@@H](O)[C@H]1O
- phosphate (MNXM9; chebi:43474), HO4P, charge -2, SMILES [H]OP(=O)([O-])[O-]

The same reaction in each source database:
- BiGG FPGS (Folylpolyglutamate synthetase): 4 ADP C10H12N5O10P2 + 4 H+ + 4 Phosphate + Pentaglutamyl folate (THF) = 4 ATP C10H12N5O13P3 + 4 L-Glutamate + 5,6,7,8-Tetrahydrofolate
- BiGG FPGSm (Folylpolyglutamate synthetase, mitochondrial): 4 ADP C10H12N5O10P2 + 4 H+ + 4 Phosphate + Pentaglutamyl folate (THF) = 4 ATP C10H12N5O13P3 + 4 L-Glutamate + 5,6,7,8-Tetrahydrofolate
